The Plant/Algal/Chlorella Nitrate Transporter Accessory Protein (Nar2.1) Family (TC 8.A.20)

Transporter Classification Database family. Class 8: Accessory Factors Involved in Transport; subclass 8.A: Auxiliary transport proteins.

AtNRT2.1 is a component of a plasma membrane, Arabidopsis thaliana, two-component, inducible, high-affinity, nitrate transport system. Yong et al. (2010) used immunological and transient protoplast expression methods to demonstrate that an intact two-component complex of AtNRT2.1 and AtNAR2.1 (AtNRT3.1) is localized in the plasma membrane. A. thaliana mutants lacking AtNAR2.1 exhibit extremely poor growth on low nitrate as the sole source of nitrogen. Using anti-NRT2.1 antibodies, a purified oligomeric polypeptide (approximate molecular mass 150kDa) was identified, but monomeric AtNRT2.1 was absent. This oligomer was also observed in the wild-type, and was resolved, using SDS-PAGE for the second dimension, into two polypeptides with molecular masses of approximately 48 and 26kDa, corresponding to AtNRT2.1 and myc-tagged AtNAR2.1, respectively. The oligomer was absent from NRT2.1 or NAR2.1 mutants, suggesting that this complex is the active nitrate transporter. The molecular mass of the intact oligomer suggests that the functional unit for high-affinity nitrate influx may be a tetramer consisting of two subunits each of AtNRT2.1 and AtNAR2.1. NAR2 has two putative TMSs at its N- and C- termini. The Chlorella protein is shorter and lacks the N-terminal TMS.